Class: enzyme

Ligands:
1. Endogenous: arachidonic acid (activator, activation, non-selective; human; PMID 7744003)
2. Gö 6983 (inhibitor, inhibition; pIC50 7.2; human; PMID 8772178)
3. balanol (inhibitor, inhibition; pIC50 5.2; human; PMID 8978850)
4. compound 3 [PMID: 19097791] (inhibitor, inhibition; pIC50 8.6; human; PMID 19097791)

Target: protein kinase C zeta
Family: Iota subfamily
Genes: human PRKCZ; mouse Prkcz; rat Prkcz